RHEA:33215: 3 isopentenyl diphosphate + (2E,6E,10E)-geranylgeranyl diphosphate = all-trans-heptaprenyl diphosphate + 3 diphosphate

Participants:
- 3 x isopentenyl diphosphate [isopentenyl diphosphate(3−)]: CHEBI:128769; formula C5H9O7P2, charge -3; SMILES C=C(C)CCOP(=O)([O-])OP(=O)([O-])[O-]
- (2E,6E,10E)-geranylgeranyl diphosphate [2-trans,6-trans,10-trans-geranylgeranyl diphosphate(3−)]: CHEBI:58756; formula C20H33O7P2, charge -3; SMILES CC(C)=CCC/C(C)=C/CC/C(C)=C/CC/C(C)=C/COP(=O)([O-])OP(=O)([O-])[O-]
- all-trans-heptaprenyl diphosphate [all-trans-heptaprenyl diphosphate(3−)]: CHEBI:58206; formula C35H57O7P2, charge -3; SMILES CC(C)=CCC/C(C)=C/CC/C(C)=C/CC/C(C)=C/CC/C(C)=C/CC/C(C)=C/CC/C(C)=C/COP(=O)([O-])OP(=O)([O-])[O-]
- 3 x diphosphate [diphosphate(3−)]: CHEBI:33019; formula HO7P2, charge -3; SMILES O=P([O-])([O-])OP(=O)([O-])O
Reaction SMILES (left to right): C=C(C)CCOP(=O)([O-])OP(=O)([O-])[O-].C=C(C)CCOP(=O)([O-])OP(=O)([O-])[O-].C=C(C)CCOP(=O)([O-])OP(=O)([O-])[O-].CC(C)=CCC/C(C)=C/CC/C(C)=C/CC/C(C)=C/COP(=O)([O-])OP(=O)([O-])[O-]>>CC(C)=CCC/C(C)=C/CC/C(C)=C/CC/C(C)=C/CC/C(C)=C/CC/C(C)=C/CC/C(C)=C/COP(=O)([O-])OP(=O)([O-])[O-].O=P([O-])([O-])OP(=O)([O-])O.O=P([O-])([O-])OP(=O)([O-])O.O=P([O-])([O-])OP(=O)([O-])O
Status: approved, chemically balanced.
Cross-references: MetaCyc RXN-11458

Literature: PMID:10545188, PMID:9748348, PMID:17117872, PMID:6768722
